tyrosine degradation I

Organism: Homo sapiens
Source: HumanCyc 17.1

Identifier: TYRFUMCAT-PWY
Synonyms: tyrosine fumarate catabolism
Pathway class: L-tyrosine Degradation
Evidence: computational, experimental

Summary:
This pathway of L-tyrosine degradation is shared by L-Phenylalanine degradation after its initial hydroxylation to L-tyrosine. The pathway ends in intermediates of central metabolism, as indicated by the pathway links. Deficiencies of enzymes in this pathway have been associated with several human genetic disorders (as indicated in the comments for the individual enzymes in this pathway). Homogentisate is a central intermediate. In addition to being further catabolized, it can also be a biosynthetic precursor for melanins.

Steps:
1. L-tyrosine + 2-oxoglutarate <=> 4-hydroxyphenylpyruvate + L-glutamate (EC 2.6.1.5; TYROSINE-AMINOTRANSFERASE-RXN)
   enzyme: tyrosine aminotransferase, encoded by TAT; cofactors: pyridoxal 5'-phosphate; evidence: experimental, PMID 6128088, 7999802. Note: Cytosolic tyrosine aminotransferase is specific to liver and catalyzes the conversion of L-tyrosine to p-hydroxyphenylpyruvate in a pyridoxal phosphate-dependent transamination. The enzyme is specific for α-ketoglutarate as amino group acceptor. A deficiency of tyrosine aminotransferase activity causes hereditary tyrosinemia type II, inherited as an autosomal recessive disorder (in [PMID 1973834, 6123525]). The native molecular mass of the human liver enzyme was determined by gel filtration chromatography. The protein showed isoelectric microheterogeneity [PMID 6128088].
   enzyme: Tyrosine aminotransferase, encoded by TAT. Note: The subunit molecular weight was determined by SDS-PAGE for recombinant enzyme expressed in HeLa cells [PMID 7999802].
2. 4-hydroxyphenylpyruvate + oxygen => homogentisate + CO2 (EC 1.13.11.27; 4-HYDROXYPHENYLPYRUVATE-DIOXYGENASE-RXN)
   enzyme: 4-hydroxyphenylpyruvate dioxygenase, encoded by HPD; cofactors: Fe2+, L-ascorbate; evidence: experimental, PMID 3037254. Note: The enzymatic conversion of p-hydroxyphenylpyruvate to homogentisate is unique, and involves decarboxylation, aromatic hydroxylation, and migration of substituents in one catalytic cycle. Inhibitors of the human enzyme can be used to treat hereditary tyrosinemia type I, caused by a deficiency of fumarylacetoacetase, the final enzyme of this pathway (reviewed in [PMID 15581571], in [PMID 14730970, 15157070]). Enzyme activity was assayed by measuring 14CO2 formation from 4-hydroxyphenyl[1-14C]pyruvate. Maximal activity was observed at pH 4.5 and 7.8 [PMID 3037254]. A deficiency of the enzyme causes hereditary tyrosinemia type III (in [PMID 9325050]. This enzyme contains non-heme iron and is found in mammalian liver and kidney. It is a member of the α-keto acid dependent oxygenase superfamily. The subunit molecular weight was determined by SDS-PAGE and the native molecular mass was determined by sedimentation equilibrium analysis. Isoelectric focusing showed isoelectric heterogeneity (in [PMID 3037254, 1339442]). There is evidence that the enzyme is subject to phosphorylation, although it has not been determined if this has a regulatory role [PMID 12127941]. Thge mammalian enzyme has also been shown to catalyze the reaction of ketoisocaproate dioxygenase [PMID 10989443, 11027593]. This reaction is believed to be a part of an alternative 3-hydroxy-3-methyl-2-oxobutanoate (α-ketoisocaproate) degradation pathway operating in the cytosol.
3. homogentisate + oxygen => 4-maleyl-acetoacetate + H+ (EC 1.13.11.5; HOMOGENTISATE-12-DIOXYGENASE-RXN)
   enzyme: homogentisate 1,2-dioxygenase, encoded by HGD; cofactors: Fe2+; evidence: experimental, PMID 15479158, 14678794. Note: A deficiency of this enzyme results in the disorder alkaptonuria, inherited as a mendelian recessive trait [PMID 9244427]. Homogentisate 1,2-dioxygenase catalyzes the Fe(II)-dependent cleavage of the homogentisate aromatic ring between C-1 and C-2 to yield maleylacetoacetate. Recombinant enzyme expressed in Escherichia coli was purified under anaerobic conditions and yielded a preparation of high specific activity. Inactivation of the enzyme with 1,10-phenanthroline in the absence of oxygen led to precipitation of the apoprotein [PMID 15479158]. The crystal structure of the enzyme has been determined. It is a homohexamer, arranged as a dimer of trimers and is topologically and structurally distinct from other non-heme iron dioxygenases and oxygenases. The active site contains Fe(II) [PMID 10876237, 15479158].
   enzyme: Homogentisate 1,2-dioxygenase, encoded by HGD
4. 4-maleyl-acetoacetate => 4-fumaryl-acetoacetate (EC 5.2.1.2; MALEYLACETOACETATE-ISOMERASE-RXN)
   enzyme: Maleylacetoacetate isomerase, encoded by GSTZ1; located in cytoplasm
   enzyme: maleylacetoacetate isomerase, encoded by GSTZ1; cofactors: glutathione; evidence: experimental, PMID 12852784, 9396740. Note: This enzyme also has glutathione transferase activity. In the tyrosine degradation pathway, it catalyzes the glutathione-dependent isomerization of maleylacetoacetate to fumarylacetoacetate. The enzyme can also catalyze oxygenation, dehalogenation, and peroxidation reactions (in [PMID 11327815]). Kinetic constants for recombinant maleylacetoacetate isomerase expressed in Escherichia coli were determined using maleylacetone as a surrogate substrate for maleylacetoacetate [PMID 12852784]. The crystal structure of this enzyme has been determined and it was shown to be a homodimer. It belongs to the zeta class of the glutathione S-transferase superfamily [PMID 11327815]. It is found in adult liver, with lower levels in skeletal muscle and brain [PMID 9396740].
5. 4-fumaryl-acetoacetate + H2O => acetoacetate + H+ + fumarate (EC 3.7.1.2; FUMARYLACETOACETASE-RXN)
   enzyme: Fumarylacetoacetase, encoded by FAH. Note: Subunit molecular mass was estimated by SDS-PAGE [PMID 2195095].
   enzyme: fumarylacetoacetate hydrolase, encoded by FAH; evidence: experimental, PMID 1998338, 2195095. Note: This enzyme catalyzes the hydrolysis of a C-C bond in fumarylacetoacetate to produce fumarate and acetoacetate. Mutations in the gene encoding this enzyme that result in a deficiency of its activity cause hereditary tyrosinemia type I (in [PMID 2195095]). This disease is associated with the accumulation of toxic metabolites such as succinylacetone and succinylacetoacetate which may cause liver and kidney damage [PMID 270706]. Cloning of the cDNA for this enzyme and transient expression in mammalian CV-1 cells resulted in the production of active enzyme [PMID 1998338]. The molecular mass of the native enzyme from human liver was estimated by gel filtration chromatography [PMID 2195095]. A crystal structure has been determined for the mouse enzyme [PMID 10508789] (PDB 1QQJ).

Genes (6): TAT, HPD, HGD, GSTZ1, FAH, GOT1L1
